Relations of Homo sapiens MTR in Recon X, through Pathway Commons
Pathway Commons derived these pairs by rule from the database's reactions. Any PMIDs belong to those reactions, and may not test the pair.

MTR catalyses a step that follows the step catalysed by AHCY [PMID 2407589, 2596825, 8968736, 8968737, 9013615, 9586999 and 3 more]; FOLR3 [PMID 8968736, 9013615, 15094208]; HSD17B4 [PMID 1119805, 2383427, 8968736, 9013615]; SLC19A1 [PMID 7852378, 8968736, 8968737, 9013615, 10347183, 11375437 and 3 more].
MTR catalyses a step that precedes the step catalysed by ACY1 [PMID 8968736, 9013615, 9518469]; ATIC [PMID 8968736, 9013615, 9378707, 11948179, 14966129]; DHFR [PMID 6504041, 8968736, 9013615]; FPGS [PMID 1409616, 8662720, 8968736, 8968737, 9013615, 10777604]; FTCD [PMID 2407589, 7901203, 8968736, 8968737, 9013615, 10773664 and 1 more]; MAT1A [PMID 2407589, 8770875, 8968736, 8968737, 9013615, 9175157 and 5 more]; MAT2A [PMID 2407589, 8968736, 8968737, 9013615, 9175157, 10514445 and 3 more]; MAT2B [PMID 2407589, 8968736, 8968737, 9013615, 9175157, 10514445 and 3 more]; MTHFD1 [PMID 1881876, 2407589, 8968736, 9013615]; SHMT1 [PMID 2407589, 8505317, 8611185, 8968736, 9013615, 9038835]; SLC19A1 [PMID 8968736, 9013615, 11375437, 14770311]; SLC43A1 [PMID 8968736, 9013615, 12930836, 14624363, 15659399]; SLC43A2 [PMID 8968736, 9013615, 12930836, 14624363, 15659399]; SLC7A5 [PMID 8968736, 9013615, 14770309, 14770310]; SLC7A6 [PMID 8968736, 9013615, 14770309, 14770310].
MTR controls consumption of 5-methyltetrahydrofolic acid [PMID 8968736, 9013615]; L-homocysteine [PMID 8968736, 9013615].
MTR controls production of (6S)-5,6,7,8-tetrahydrofolate(2-) [PMID 8968736, 9013615]; L-methionine [PMID 8968736, 9013615].